Dorsal root ganglia neurons
Organism: Homo sapiens
Source: UniProt tissue, tissue

Members (2):
1. ATL3, PLA2G3